SynGO synapse annotation of Rab4a
Organism: Mus musculus
Type: Gene Ontology causal activity model
Rationale: Rab4 is an early endosome marker, Rab7 is a marker for late endosomes (Zerial and McBride, 2001. PMID:11252952). HA-GluA2 on the cell surface of living neurons was first labelled with an anti-HA antibody and NMDA was then applied to the neurons to induce HA-GluA2 endocytosis. The anti-HA antibody remaining on the cell surface was then removed by acid treatment; thus, the population of HA-GluA2 that was endocytosed by the NMDA treatment and recycled to the cell surface within 30 min could be specifically visualized. AP-3A generally mediates the transport of membrane proteins from early endosomes to late endosomes/lysosomes5. Thus, Stargazin/STG (gene=Cacng2) may regulate AMPA receptor trafficking to this pathway by binding to AP-3A. To test this hypothesis, we examined the location of STG following the NMDA treatment using an early endosome marker, Rab4, tagged with green fluorescent protein (GFP) and a late endosome/lysosome marker, Rab7, tagged with GFP, in hippocampal neurons. 3 min after NMDA treatment, STGwt and STGDAP3, but not STGDAP2, co-localized well with GFP-Rab4 (Fig. 6c,e), indicating that STGDAP2, which did not interact with AP-2 (Fig. 3a,b), was not endocytosed. By 10 min after the NMDA treatment, STGwt, STGDAP3 and STGDAP2 no longer co-localized with GFP-Rab4 (Fig. 6c,e); instead, STGwt started to co-localize with GFP-Rab7 but STGDAP3 and STGDAP2 did not (Fig. 6d,f). Authors conclude that Stargazin (Cacng2) has a critical role in regulating a trafficking pathway of AMPA receptors from the cell surface to early endosomes, here observed through labeling of GFP-Rab4 in hippocampal neurons.. Experimental description: M&M: "Culture of hippocampal neurons Hippocampi dissected from E16-E17 ICR mice were treated with" First author Shinji Matsuda provided details for the GFP proteins by email; "We used 'mouse Rab4A' and 'mouse Rab7A' as GFP fusion proteins."
Gene products: Rab4a

Annotated activities:
1. activity of Rab4a [cell-based assay, confocal microscopy, over expression analysis: PMID 24217640]
   part of: neurotransmitter receptor transport postsynaptic membrane to endosome (occurs in glutamatergic synapse (part of hippocampal formation)) [PMID 24217640]